Mafb (MGI:MGI:104555)
Organism: Mus musculus
Type: Gene Ontology causal activity model

Annotated activities:
- Mafb has DNA binding [direct assay: PMID 12798298]
- Mafb acts causally upstream of or within rhombomere 5 development (results in development of rhombomere 5) [mutant phenotype: PMID 7925021]
- Mafb acts causally upstream of or within inner ear morphogenesis [mutant phenotype: PMID 16325169]
- Mafb acts causally upstream of or within segment specification [mutant phenotype: PMID 12701106]
- Mafb acts causally upstream of or within thymus development (results in development of thymus primordium) [mutant phenotype: PMID 19164599]
- Mafb acts causally upstream of or within rhombomere 6 development (results in development of rhombomere 6) [mutant phenotype: PMID 7925021]
- Mafb acts causally upstream of or within positive regulation of transcription by RNA polymerase II (input Hoxb3) [direct assay: PMID 12798298]
- Mafb acts causally upstream of or within brain segmentation [mutant phenotype: PMID 7925021]
- Mafb acts causally upstream of or within respiratory gaseous exchange by respiratory system [mutant phenotype: PMID 14513037]
- Mafb acts causally upstream of or within T cell differentiation in thymus (occurs in thymus primordium) [mutant phenotype: PMID 19164599]
- Mafb acts causally upstream of or within regulation of transcription by RNA polymerase II [direct assay: PMID 12701106]
- Mafb has protein binding; input Jun [physical interaction: PMID 12798298]
Other statements:
- Mafb (located in nucleus) [direct assay: PMID 12917329]
- Mafb (part of transcription regulator complex) [direct assay: PMID 12798298]